# UNC5D
Organism: Homo sapiens
Identifier: Q6UXZ4
Protein name: Netrin receptor UNC5D

Regulation collected from pathway and interaction resources:
1. FLRT1 (Leucine-rich repeat transmembrane protein FLRT1) acts on UNC5D [CellChatDB, Cellinker; PMID 27091502, 32589946]
2. FLRT2 (Leucine-rich repeat transmembrane protein FLRT2) acts on UNC5D [CellChatDB, Cellinker; PMID 27091502, 32589946]
3. FLRT3 (Leucine-rich repeat transmembrane protein FLRT3) acts on UNC5D [CellChatDB, Cellinker; PMID 27091502, 32589946]
4. GPC3 (Glypican-3) acts on UNC5D [Cellinker; PMID 32589946]
5. LRRC4B (Leucine-rich repeat-containing protein 4B) acts on UNC5D [Cellinker; PMID 32589946]
6. MPIG6B (Megakaryocyte and platelet inhibitory receptor G6b) acts on UNC5D [Cellinker, Wojtowicz2020; PMID 32822567]
7. NTN1 (Netrin-1) acts on UNC5D [CellTalkDB, Fantom5, Ramilowski2015, STRING, connectomeDB2020, iTALK; PMID 9126742]
8. SELL (L-selectin) acts on UNC5D [Cellinker; PMID 32589946]
9. SEMA7A (Semaphorin-7A) acts on UNC5D [Cellinker; PMID 32589946]
10. SIGLEC15 (Sialic acid-binding Ig-like lectin 15) acts on UNC5D [Cellinker, Wojtowicz2020; PMID 32822567]
11. TYRO3 (Tyrosine-protein kinase receptor TYRO3) acts on UNC5D [Cellinker, Wojtowicz2020; PMID 32822567]
12. Signalling regulators without a cited paper, each activates UNC5D: NCOA1, PTK2, SRC [KEGG]; TP53 [Wang]
13. Signalling regulators without a cited paper, each acts on UNC5D: NTN4 [CellChatDB, CellPhoneDB]
14. FOXP3 (Forkhead box protein P3) regulates transcription of UNC5D [HTRIdb; PMID 20554955]
15. HIF1A (Hypoxia-inducible factor 1-alpha) regulates transcription of UNC5D [HTRIdb, PAZAR, ReMap, DoRothEA confidence B; PMID 19828020]

Intercellular roles and location: adhesion, cell adhesion, cell surface, extracellular, ligand, plasma membrane, plasma membrane transmembrane, receptor, transmembrane, transmembrane predicted